Dimercaprol
Canis lupus familiaris, Comparative Toxicogenomics Database, MeSH D004112

Effects on cell and tissue processes:
- Dimercaprol affects the reaction [Histamine results in decreased regulation of blood pressure], in Blood Vessels (PMID 44456)
